hsa-miR-30a-3p
Mus musculus, miRTarBase

Content: experimentally tested microRNA to target interactions; genes are those of the organism named

Repressed targets with strong evidence (1):
- Fmr1 (fragile X messenger ribonucleoprotein 1): Luciferase reporter assay, qRT-PCR, Western blot, Other; PMID 16239240
